Reaction: (8S)-3',8-cyclo-7,8-dihydroguanosine 5'-triphosphate lyase (cyclic pyranopterin phosphate-forming)
KEGG reaction R11372

[Equation]
(8S)-3',8-Cyclo-7,8-dihydroguanosine 5'-triphosphate + H2O <=> Precursor Z + Diphosphate

[Compounds]
- H2O (C00001, H2O)
- Diphosphate (C00013, H4P2O7)
- Precursor Z (C18239, C10H14N5O8P)
- (8S)-3',8-Cyclo-7,8-dihydroguanosine 5'-triphosphate (C21310, C10H16N5O14P3)

[Substrate-product pairs]
- Precursor Z / (8S)-3',8-Cyclo-7,8-dihydroguanosine 5'-triphosphate (RC03425)

[Pathways]
- Folate biosynthesis (map00790)
- Metabolic pathways (map01100)
- Biosynthesis of cofactors (map01240)

[Modules]
- Molybdenum cofactor biosynthesis, GTP => molybdenum cofactor (M00880)

[Enzymes]
- cyclic pyranopterin monophosphate synthase (EC 4.6.1.17)

[Orthologs]
- cyclic pyranopterin monophosphate synthase (moaC, CNX3, K03637): Arabidopsis CNX3; E. coli moaC
- GTP 3',8-cyclase / cyclic pyranopterin monophosphate synthase (MOCS1, K20967): human MOCS1

[Cross-references]
- RHEA: 49583
